Ate1 (MGI:MGI:1333870)
GO-CAM causal activity model. Organism: Mus musculus, Homo sapiens.

Annotated activities:
- Ate1 has arginyl-tRNA--protein transferase activity [direct assay: PMID 16002466]
- Ate1 acts causally upstream of or within protein arginylation [direct assay: PMID 16002466]
- Ate1 acts causally upstream of or within proteasomal protein catabolic process (input UNC119) [sequence orthology: PMID 25970626]
Other statements:
- Ate1 (located in cytoplasm) [direct assay: PMID 16002466]
- Ate1 (located in nucleus) [direct assay: PMID 16002466]